Reaction: 2-(2'-methylthio)ethylmalate hydroxymutase
KEGG reaction R08620

Equation:
2-(2'-Methylthio)ethylmalic acid <=> 3-(2'-Methylthio)ethylmalic acid

Compounds:
- 2-(2'-Methylthio)ethylmalic acid (C17210, C7H12O5S)
- 3-(2'-Methylthio)ethylmalic acid (C17212, C7H12O5S)

Substrate-product pairs:
- 2-(2'-Methylthio)ethylmalic acid / 3-(2'-Methylthio)ethylmalic acid (RC00497)

Pathways:
- Glucosinolate biosynthesis (map00966)
- Biosynthesis of secondary metabolites (map01110)
- 2-Oxocarboxylic acid metabolism (map01210)

Enzymes:
- 2-(omega-methylthio)alkylmalate dehydratase (EC 4.2.1.170)

Orthologs:
- 3-isopropylmalate/(R)-2-methylmalate dehydratase large subunit (leuC, IPMI-L, K01703): Arabidopsis IIL1; E. coli leuC
- 3-isopropylmalate/methylthioalkylmalate dehydratase small subunit (MAM-IS, IPMI2, K21359): Arabidopsis IPMI2, IPMI1

Comment:
- two-step reaction (similar to R10170, R03968+R04001)

Cross-references:
- RHEA: 50643
